Pathway: hypoxanthine degradation
Organism: Bacillus subtilis (strain 168)

Class: Purine metabolism

Member: Purine catabolism protein PucB, gene pucB (BSU32500), UniProt O32146
  Function: Required for xanthine dehydrogenase activity. Could be involved in formation of the molybdenum cofactor required by xanthine dehydrogenase.

Sub-pathway: urate from hypoxanthine
Step 1 of 2: Probable xanthine dehydrogenase subunit A, gene pucA (BSU32510), UniProt O32147, EC 1.17.1.4
  xanthine + NAD(+) + H2O = urate + NADH + H(+) [RHEA:16669]
  hypoxanthine + NAD(+) + H2O = xanthine + NADH + H(+) [RHEA:24670]
  Function: Oxidizes hypoxanthine and xanthine to uric acid. PucA subunit could exert a molybdenum cofactor recruiting function.
Step 1 of 2: Probable xanthine dehydrogenase subunit C, gene pucC (BSU32490), UniProt O32145, EC 1.17.1.4
  xanthine + NAD(+) + H2O = urate + NADH + H(+) [RHEA:16669]
  hypoxanthine + NAD(+) + H2O = xanthine + NADH + H(+) [RHEA:24670]
  Cofactors: FAD
Step 1 of 2: Probable xanthine dehydrogenase subunit D, gene pucD (BSU32480), UniProt O32144, EC 1.17.1.4
  xanthine + NAD(+) + H2O = urate + NADH + H(+) [RHEA:16669]
  hypoxanthine + NAD(+) + H2O = xanthine + NADH + H(+) [RHEA:24670]
  Cofactors: Mo-molybdopterin
Step 1 of 2: Probable xanthine dehydrogenase subunit E, gene pucE (BSU32470), UniProt O32143, EC 1.17.1.4
  xanthine + NAD(+) + H2O = urate + NADH + H(+) [RHEA:16669]
  hypoxanthine + NAD(+) + H2O = xanthine + NADH + H(+) [RHEA:24670]
  Cofactors: [2Fe-2S] cluster
  Function: Oxidizes hypoxanthine and xanthine to uric acid.
Step 2 of 2: Probable xanthine dehydrogenase subunit A, gene pucA (BSU32510), UniProt O32147, EC 1.17.1.4
  xanthine + NAD(+) + H2O = urate + NADH + H(+) [RHEA:16669]
  hypoxanthine + NAD(+) + H2O = xanthine + NADH + H(+) [RHEA:24670]
  Function: Oxidizes hypoxanthine and xanthine to uric acid. PucA subunit could exert a molybdenum cofactor recruiting function.
Step 2 of 2: Probable xanthine dehydrogenase subunit C, gene pucC (BSU32490), UniProt O32145, EC 1.17.1.4
  xanthine + NAD(+) + H2O = urate + NADH + H(+) [RHEA:16669]
  hypoxanthine + NAD(+) + H2O = xanthine + NADH + H(+) [RHEA:24670]
  Cofactors: FAD
  Function: Oxidizes hypoxanthine and xanthine to uric acid.
Step 2 of 2: Probable xanthine dehydrogenase subunit D, gene pucD (BSU32480), UniProt O32144, EC 1.17.1.4
  xanthine + NAD(+) + H2O = urate + NADH + H(+) [RHEA:16669]
  hypoxanthine + NAD(+) + H2O = xanthine + NADH + H(+) [RHEA:24670]
  Cofactors: Mo-molybdopterin
  Function: Oxidizes hypoxanthine and xanthine to uric acid.
Step 2 of 2: Probable xanthine dehydrogenase subunit E, gene pucE (BSU32470), UniProt O32143, EC 1.17.1.4
  xanthine + NAD(+) + H2O = urate + NADH + H(+) [RHEA:16669]
  hypoxanthine + NAD(+) + H2O = xanthine + NADH + H(+) [RHEA:24670]
  Cofactors: [2Fe-2S] cluster
  Function: Oxidizes hypoxanthine and xanthine to uric acid.
